iIS312_Trypomastigote: *Pyrimidine Metabolism
Organism: Trypanosoma cruzi Dm28c
15 reactions and 10 genes.

1. DUTP diphosphatase (DUTPDPm), EC 3.6.1.-, 3.6.1.23, 3.6.1.9
   DUTP + H2O => DUMP + H+ + Diphosphate  (mitochondria)
   Genes: TCDM_01832
   Rhea 10251, 10249; KEGG R02100; MetaNetX MNXR97822

2. Deoxyuridine kinase (ATP:Deoxyuridine), mitochondrial (DURIK1m), EC 2.7.1.145, 2.7.1.21
   ATP C10H12N5O13P3 + Deoxyuridine <=> ADP C10H12N5O10P2 + DUMP + H+  (mitochondria)
   Genes: TCDM_09578
   Rhea 28209, 28206; KEGG R02099; MetaNetX MNXR97817

3. DUTP diphosphatase, nuclear (DUTPDPn), EC 3.6.1.-, 3.6.1.23, 3.6.1.9
   DUTP + H2O => DUMP + H+ + Diphosphate  (nucleus)
   Genes: TCDM_01832
   Rhea 10251, 10249; KEGG R02100; MetaNetX MNXR97822

4. Thymidine kinase (ATP:thymidine) (TMDK1m), EC 2.7.1.145, 2.7.1.21
   ATP C10H12N5O13P3 + Thymidine => ADP C10H12N5O10P2 + DTMP + H+  (mitochondria)
   Genes: TCDM_09578
   Rhea 19130, 19132; KEGG R01567; MetaNetX MNXR104885

5. Uracil phosphoribosyltransferase (UPPRT), EC 2.4.2.9
   5-Phospho-alpha-D-ribose 1-diphosphate + Uracil <=> Diphosphate + UMP  (cytosol)
   Genes: TCDM_07304
   Rhea 13018, 13019; KEGG R00966; MetaNetX MNXR105142

6. CTP synthase (NH3) (CTPS1n)
   ATP + Ammonium + UTP => ADP + CTP + 2 H+ + Phosphate  (nucleus)
   Genes: TCDM_01016 Closed in the default model.

7. CTP synthase (glutamine) (CTPS2n)
   ATP + L-Glutamine + H2O + UTP => ADP + CTP + L-Glutamate + 2 H+ + Phosphate  (nucleus)
   Genes: TCDM_01016 Closed in the default model.

8. YUMP synthetase (YUMPS)
   Alpha-D-Ribose 5-phosphate + Uracil => H2O + Pseudouridine 5 phosphate  (cytosol)
   Genes: TCDM_03187 or TCDM_05356 or TCDM_07113 or TCDM_07812
   MetaNetX MNXR103310

9. Cytidylate kinase (CMP) (CYTK1), EC 2.7.4.25, 2.7.4.14
   ATP C10H12N5O13P3 + CMP <=> ADP C10H12N5O10P2 + CDP  (cytosol)
   Rhea 11603, 11601; KEGG R00512; MetaNetX MNXR97047

10. Cytidylate kinase (CMP),nuclear (CYTK1n), EC 2.7.4.25, 2.7.4.14
   ATP + CMP <=> ADP + CDP  (nucleus)
   Rhea 11603, 11601; KEGG R00512; MetaNetX MNXR97047

11. Cytidylate kinase (dCMP) (CYTK2), EC 2.7.4.13, 2.7.4.14, 2.7.4.25
   ATP C10H12N5O13P3 + DCMP <=> ADP C10H12N5O10P2 + DCDP  (cytosol)
   Rhea 25096, 25094; KEGG R01665; MetaNetX MNXR97053

12. DCMP deaminase (DCMPDA), EC 3.5.4.12
   DCMP + H2O + H+ <=> DUMP + Ammonium  (cytosol)
   Rhea 22925, 22927; KEGG R01663; MetaNetX MNXR97185

13. Thymidylate synthase (TMDS), EC 2.1.1.45
   DUMP + 5,10-Methylenetetrahydrofolate => 7,8-Dihydrofolate + DTMP  (cytosol)
   Genes: TCDM_01885
   Rhea 12106, 12104; KEGG R02101; MetaNetX MNXR104889

14. Dihydrofolate reductase (DHFR), EC 1.5.1.3
   7,8-Dihydrofolate + H+ + Nicotinamide adenine dinucleotide phosphate - reduced <=> Nicotinamide adenine dinucleotide phosphate + 5,6,7,8-Tetrahydrofolate  (cytosol)
   Genes: TCDM_01885
   Rhea 15010, 15009; KEGG R00939; MetaNetX MNXR97401

15. DTMP kinase (DTMPK), EC 2.7.4.13, 2.7.4.12, 2.7.4.9
   ATP C10H12N5O13P3 + DTMP => ADP C10H12N5O10P2 + DTDP  (cytosol)
   Genes: TCDM_07688
   Rhea 13520, 13518; KEGG R02094; MetaNetX MNXR97804 Closed in the default model.

Genes: TCDM_01832, TCDM_01885, TCDM_09578, TCDM_07688, TCDM_07304, TCDM_01016, TCDM_03187, TCDM_05356, TCDM_07113, TCDM_07812